Organism: Pasteurella multocida (strain Pm70)

Member: Phosphoheptose isomerase, gene gmhA (PM0122), UniProt P57814, EC 5.3.1.28
  2 D-sedoheptulose 7-phosphate = D-glycero-alpha-D-manno-heptose 7-phosphate + D-glycero-beta-D-manno-heptose 7-phosphate [RHEA:27489]
  Cofactors: Zn(2+)
  Location: Cytoplasm
  Function: Catalyzes the isomerization of sedoheptulose 7-phosphate in D-glycero-D-manno-heptose 7-phosphate.
Member: D-glycero-beta-D-manno-heptose-1,7-bisphosphate 7-phosphatase, gene gmhB (PM1727), UniProt Q9CK98, EC 3.1.3.82
  D-glycero-beta-D-manno-heptose 1,7-bisphosphate + H2O = D-glycero-beta-D-manno-heptose 1-phosphate + phosphate [RHEA:28518]
  Cofactors: Mg(2+), Zn(2+)
  Location: Cytoplasm
  Function: Converts the D-glycero-beta-D-manno-heptose 1,7-bisphosphate intermediate into D-glycero-beta-D-manno-heptose 1-phosphate by removing the phosphate group at the C-7 position.
Member: ADP-L-glycero-D-manno-heptose-6-epimerase, gene hldD (PM1342), UniProt Q9CL97, EC 5.1.3.20
  ADP-D-glycero-beta-D-manno-heptose = ADP-L-glycero-beta-D-manno-heptose [RHEA:17577]
  Cofactors: NADP(+)
  Function: Catalyzes the interconversion between ADP-D-glycero-beta-D-manno-heptose and ADP-L-glycero-beta-D-manno-heptose via an epimerization at carbon 6 of the heptose.
Member: Bifunctional protein HldE, gene hldE (PM0884), UniProt Q9CME6, EC 2.7.1.167, 2.7.7.70
  D-glycero-beta-D-manno-heptose 7-phosphate + ATP = D-glycero-beta-D-manno-heptose 1,7-bisphosphate + ADP + H(+) [RHEA:27473]
  D-glycero-beta-D-manno-heptose 1-phosphate + ATP + H(+) = ADP-D-glycero-beta-D-manno-heptose + diphosphate [RHEA:27465]
  Function: Catalyzes the phosphorylation of D-glycero-D-manno-heptose 7-phosphate at the C-1 position to selectively form D-glycero-beta-D-manno-heptose-1,7-bisphosphate.
  Function: Catalyzes the ADP transfer from ATP to D-glycero-beta-D-manno-heptose 1-phosphate, yielding ADP-D-glycero-beta-D-manno-heptose.
Member: 3-deoxy-D-manno-octulosonic acid kinase, gene kdkA (PM1303), UniProt Q9CLD5, EC 2.7.1.166
  an alpha-Kdo-(2->6)-lipid IVA + ATP = a 4-O-phospho-alpha-Kdo-(2->6)-lipid IVA + ADP + H(+) [RHEA:74271]
  Location: Cell inner membrane; Peripheral membrane protein; Cytoplasmic side
  Function: Catalyzes the ATP-dependent phosphorylation of the 3-deoxy-D-manno-octulosonic acid (Kdo) residue in Kdo-lipid IV(A) at the 4-OH position.

Pathway: LPS core biosynthesis (bacterial outer membrane biogenesis) in Pasteurella multocida (strain Pm70).
